Curated chemical-gene interactions, Comparative Toxicogenomics Database
Organism: Mus musculus

Effects on cell and tissue processes:
- the compound results in increased positive regulation of cell death, in Mammary Glands, Animal, Cells, Cultured (PMID 25330770)

Compound: midostaurin (MeSH C059539)
